# SNCA
Type: protein
Organism: Homo sapiens
Identifier: P37840
Protein name: Alpha-synuclein

Curated causal relations that act on it:
ROS (stimulus) up-regulates the quantity of SNCA (indirect).
  Evidence (PMID 16000336; Homo sapiens): The increased concentration of neuronal alpha-synuclein and pigment in normal A9 neurons may already predispose these neurons to precipitate alpha-synuclein around pigment-associated lipid under oxidative conditions.

SNCAIP (Synphilin-1) up-regulates the activity of SNCA by binding.
  Evidence (PMID 19224863; Homo sapiens): Synphilin-1 interacts in vivo with α-synuclein, and their coexpression promotes the formation of Lewy body-like inclusions

ABL1 (Tyrosine-protein kinase ABL1) up-regulates the quantity of SNCA by phosphorylation at Tyr39 (KTKEGVLyVGSKTKE).
  Evidence (PMID 29103051; Homo sapiens): C-Abl interacts with alpha-synuclein and phosphorylates alpha-synuclein at Y39 (XREF_FIG) .

CSNK1A1 (Casein kinase I isoform alpha) up-regulates SNCA by phosphorylation at Ser87 (KTVEGAGsIAAATGF).
  Evidence (PMID 10617630; Homo sapiens, neuron): In vitro experiments and two-dimensional phosphopeptide mapping provided further evidence that serine 129 was phosphorylated by ck-1 and ck-2. Moreover, phosphorylation of serine 129 was reduced in vivo upon inhibition of ck-1 or ck-2. These data demonstrate that alpha-synuclein is constitutively phosphorylated within its c terminus and may indicate that the function of alpha-synuclein is regulated by phosphorylation/dephosphorylation.From these data we conclude that _-synuclein is predominantly phosphorylated at serine residue 129. However, a second serine at position 87 is also used for phosphorylation to some extent. together, these data may indicate that ck-1 and ck-2 are involved in the regulation of neuronal function and one may speculate that phosphorylation of _-synuclein could affect its binding to membranes.

CSNK2A1 (Casein kinase II subunit alpha) up-regulates SNCA by phosphorylation at Ser87 (KTVEGAGsIAAATGF).
  Evidence (PMID 10617630; Homo sapiens, neuron): In vitro experiments and two-dimensional phosphopeptide mapping provided further evidence that serine 129 was phosphorylated by ck-1 and ck-2. Moreover, phosphorylation of serine 129 was reduced in vivo upon inhibition of ck-1 or ck-2. These data demonstrate that alpha-synuclein is constitutively phosphorylated within its c terminus and may indicate that the function of alpha-synuclein is regulated by phosphorylation/dephosphorylation.From these data we conclude that _-synuclein is predominantly phosphorylated at serine residue 129. However, a second serine at position 87 is also used for phosphorylation to some extent. together, these data may indicate that ck-1 and ck-2 are involved in the regulation of neuronal function and one may speculate that phosphorylation of _-synuclein could affect its binding to membranes.

DAPK1 (Death-associated protein kinase 1) up-regulates the quantity of SNCA by phosphorylation at Ser129 (NEAYEMPsEEGYQDY).
  Evidence (PMID 32624505; Homo sapiens): We demonstrated that DAPK1 directly phosphorylates α-synuclein at Ser129, and induces the formation of insoluble α-synuclein aggregates.

DYRK1A (Dual specificity tyrosine-phosphorylation-regulated kinase 1A) up-regulates SNCA by phosphorylation at Ser87 (KTVEGAGsIAAATGF).
  Evidence (PMID 16959772; Homo sapiens, neuron): In vitro kinase assay of anti-dyrk1a immunocomplexes demonstrated that dyrk1a could phosphorylate alpha-synuclein at ser-87. Furthermore, aggregates formed by phosphorylated alpha-synuclein have a distinct morphology and are more neurotoxic compared with aggregates composed of unmodified wild type alpha-synuclein. These findings suggest alpha-synuclein inclusion formation regulated by dyrk1a, potentially affecting neuronal cell viability.

PPP2CA (Serine/threonine-protein phosphatase 2A catalytic subunit alpha isoform) down-regulates the activity of SNCA by dephosphorylation at Ser129 (NEAYEMPsEEGYQDY).
  Evidence (PMID 21562258; Homo sapiens): α-Synuclein (α-Syn) is a key protein that accumulates as hyperphosphorylated aggregates in pathologic hallmark features of Parkinson's disease (PD) and other neurodegenerative disorders. Phosphorylation of this protein at serine 129 is believed to promote its aggregation and neurotoxicity, suggesting that this post-translational modification could be a therapeutic target. Here, we demonstrate that phosphoprotein phosphatase 2A (PP2A) dephosphorylates α-Syn at serine 129

PPP2CB (Serine/threonine-protein phosphatase 2A catalytic subunit beta isoform) down-regulates the activity of SNCA by dephosphorylation at Ser129 (NEAYEMPsEEGYQDY).
  Evidence (PMID 21562258; Homo sapiens): α-Synuclein (α-Syn) is a key protein that accumulates as hyperphosphorylated aggregates in pathologic hallmark features of Parkinson's disease (PD) and other neurodegenerative disorders. Phosphorylation of this protein at serine 129 is believed to promote its aggregation and neurotoxicity, suggesting that this post-translational modification could be a therapeutic target. Here, we demonstrate that phosphoprotein phosphatase 2A (PP2A) dephosphorylates α-Syn at serine 129

CSNK1A1 (Casein kinase I isoform alpha) down-regulates the activity of SNCA by phosphorylation at Ser129 (NEAYEMPsEEGYQDY).
  Evidence (PMID 10617630; Homo sapiens): In vitro experiments and two-dimensional phosphopeptide mapping provided further evidence that serine 129 was phosphorylated by ck-1 and ck-2. Moreover, phosphorylation of serine 129 was reduced in vivo upon inhibition of ck-1 or ck-2.  together, these data may indicate that ck-1 and ck-2 are involved in the regulation of neuronal function and one may speculate that phosphorylation of alpha-synuclein could affect its binding to membranes.

CSNK2A1 (Casein kinase II subunit alpha) down-regulates the activity of SNCA by phosphorylation at Ser129 (NEAYEMPsEEGYQDY).
  Evidence (PMID 10617630; Homo sapiens): In vitro experiments and two-dimensional phosphopeptide mapping provided further evidence that serine 129 was phosphorylated by ck-1 and ck-2. Moreover, phosphorylation of serine 129 was reduced in vivo upon inhibition of ck-1 or ck-2.  together, these data may indicate that ck-1 and ck-2 are involved in the regulation of neuronal function and one may speculate that phosphorylation of alpha-synuclein could affect its binding to membranes.

GRK2 (G protein-coupled receptor kinase 2) down-regulates the activity of SNCA by phosphorylation at Ser129 (NEAYEMPsEEGYQDY).
  Evidence (PMID 10852916; Homo sapiens): We found that grk-mediated phosphorylation inhibits synuclein's interaction with both phospholipids and pld2. These findings suggest that gpcrs may be able to indirectly stimulate pld2 activity via their ability to regulate grk-promoted phosphorylation of synuclein.

GRK5 (G protein-coupled receptor kinase 5) down-regulates the activity of SNCA by phosphorylation at Ser129 (NEAYEMPsEEGYQDY).
  Evidence (PMID 16957079; Homo sapiens): Grk5 phosphorylated ser-129 of alpha-synuclein at the plasma membrane and induced translocation of phosphorylated alpha-synuclein to the perikaryal area. Grk5-catalyzed phosphorylation also promoted the formation of soluble oligomers and aggregates of alpha-synuclein.

LRRK2 (Leucine-rich repeat serine/threonine-protein kinase 2) down-regulates the activity of SNCA by phosphorylation at Ser129 (NEAYEMPsEEGYQDY).
  Evidence (PMID 19576176; Homo sapiens): Here we show that full-length Lrrk2 or fragments containing its kinase domain have a significant capacity to phosphorylate recombinant alpha synuclein (Asyn) at serine 129. Such phosphorylated Asyn is the major component of pathological deposits in PD.

PLK1 (Serine/threonine-protein kinase PLK1) down-regulates the activity of SNCA by phosphorylation at Ser129 (NEAYEMPsEEGYQDY).
  Evidence (PMID 19889641; Homo sapiens): Polo-like kinase (plk) family (plk1, plk2, and plk3) phosphorylate alpha-syn and beta-syn specifically at ser-129 and ser-118, respectively. Polo-like kinase 2 (plk2) phosphorylates alpha-synuclein at serine 129 in central nervous system. The membrane association of pd-linked mutant alpha -synuclein, but not wild-type -synuclein, was increased by serine 129 phosphorylation.

PLK2 (Serine/threonine-protein kinase PLK2) down-regulates the activity of SNCA by phosphorylation at Ser129 (NEAYEMPsEEGYQDY).
  Evidence (PMID 19889641; Homo sapiens): Polo-like kinase 2 (plk2) phosphorylates alpha-synuclein at serine 129 in central nervous system. The membrane association of pd-linked mutant alpha -synuclein, but not wild-type -synuclein, was increased by serine 129 phosphorylation. Pathological serine 129 phosphorylation regulates membrane accumulation of mutant alpha-synuclein.

PLK3 (Serine/threonine-protein kinase PLK3) down-regulates the activity of SNCA by phosphorylation at Ser129 (NEAYEMPsEEGYQDY).
  Evidence (PMID 19889641; Homo sapiens): Polo-like kinase (plk) family (plk1, plk2, and plk3) phosphorylate alpha-syn and beta-syn specifically at ser-129 and ser-118, respectively. Polo-like kinase 2 (plk2) phosphorylates alpha-synuclein at serine 129 in central nervous system. The membrane association of pd-linked mutant alpha -synuclein, but not wild-type -synuclein, was increased by serine 129 phosphorylation.

SYK (Tyrosine-protein kinase SYK) down-regulates SNCA by phosphorylation at Tyr133 (EMPSEEGyQDYEPEA), Tyr125 (VDPDNEAyEMPSEEG), Tyr136 (SEEGYQDyEPEA).
  Evidence (PMID 11744621; Homo sapiens, ovary, brain): Here, we show that alpha-synuclein (alpha-syn) is an outstanding substrate for the protein tyrosine kinase p72syk (syk), which phosphorylates three tyrosyl residues in its c-terminal domain (y-125, y-133, and y-136), here, we show that _-syn is an outstanding substrate for syk and that once it is tyrosine phosphorylated, it loses the ability to form oligomers.

NEDD4 (E3 ubiquitin-protein ligase NEDD4) destabilizes SNCA by ubiquitination.
  Evidence (PMID 21953697; Homo sapiens): Here we show that the ubiquitin ligase Nedd4, which functions in the endosomal-lysosomal pathway, robustly ubiquitinates alpha-synuclein, unlike ligases previously implicated in its degradation.

PRKN (E3 ubiquitin-protein ligase parkin) destabilizes SNCA by ubiquitination.
  Evidence (PMID 12666095; Homo sapiens, neuron): Parkin is a protein of 465 amino acids, and its structure includes a ubiquitin homologous domain in its N terminus and two RING finger domains in its C terminus. Molecular studies have determined that parkin is an E3 ubiquitin ligase function, implicating parkin in the ubiquitin-proteasome system, and raising the possibility that mutations in the gene lead to loss or diminished function. Three substrates for the ubiquitin-ligase function of parkin have been identified to date.1. A 22kDa glycosolated form of alpha-synuclei 2. Parkin-associated endothelin receptor-like receptor (Pael-R).

PTK2B (Protein-tyrosine kinase 2-beta) acts, with unknown effect, on SNCA by phosphorylation at Tyr125 (VDPDNEAyEMPSEEG).
  Evidence (PMID 12096713; Chlorocebus aethiops, COS-7 cell): The present report demonstrates that the protein tyrosine kinase Pyk2/RAFTK is involved in cell stress-induced tyrosine phosphorylation of alpha S. Hyperosmotic stress induced tyrosine phosphorylation of alpha S via Pyk2/RAFTK at tyrosine residue 125.